Organism: Homo sapiens

Regulation collected from pathway and interaction resources:
GATA3 (Trans-acting T-cell-specific transcription factor GATA-3) induces transcription of [this gene product] [ExTRI, TRRUST, DoRothEA confidence D; PMID 22446378]
SP1 (Transcription factor Sp1) induces transcription of [this gene product] [ExTRI, TRRUST, DoRothEA confidence D; PMID 22446378]
TBX21 (T-box transcription factor TBX21) induces transcription of [this gene product] [ExTRI, TRRUST, DoRothEA confidence D; PMID 22446378]

Intercellular roles and location: intracellular, transmembrane

Target: CHST4
Identifier: Q8NCG5
Protein name: Carbohydrate sulfotransferase 4